MNXR99114: Fatty acyl ACP mitochondrial transport

Reaction: Cis-octadec-11-enoyl-[acyl-carrier protein] (n-C18:1) [side 1] = Cis-octadec-11-enoyl-[acyl-carrier protein] (n-C18:1) [side 2]
Mass and charge balanced. Transport between compartments.
Compounds:
- Cis-octadec-11-enoyl-[acyl-carrier protein] (n-C18:1) (MNXM89950; biggM:octeACP), C29H53N2O8PS*, charge -1, SMILES [*]OP(=O)([O-])OCC(C)(C)C(O)C(=O)NCCC(=O)NCCSC(=O)CCCCCCCCCCCCCCCC=C

The same reaction in each source database:
- BiGG FA181ACPtm (Fatty acyl ACP mitochondrial transport): Cis-octadec-11-enoyl-[acyl-carrier protein] (n-C18:1) [cytosol] = Cis-octadec-11-enoyl-[acyl-carrier protein] (n-C18:1) [mitochondrion]
